Relations of Homo sapiens B3GALT1 in KEGG, through Pathway Commons
Pathway Commons derived these pairs by rule from the database's reactions. Any PMIDs belong to those reactions, and may not test the pair.

B3GALT1 catalyses a step that follows the step catalysed by PLOD3.
B3GALT1 catalyses a step that precedes the step catalysed by AK3; B3GLCT; ENTPD3; ENTPD5; EXTL3; GBGT1; GCNT3; GCNT4; GXYLT1; LFNG; MGAT5B; OGT; PLOD3; PNPT1; POGLUT1; POMGNT1.